The Carbon-Nitride Nanotube Membrane (CN-NT) Family (TC 1.D.112)
============================================================

Transporter Classification Database family. Class 1: Channels/Pores; subclass 1.D: Non-Ribosomally Synthesized Channels.

The Carbon-Nitride Nanotube Membrane (CN-NT) Family Biological light-driven ion pumps move ions against a concentration gradient to create a membrane potential, thus converting sunlight energy directly into an osmotic potential. Xiao et al. 2019 described an artificial light-driven ion pump system in which a carbon nitride nanotube membrane drives ions thermodynamically uphill against an up to 5000-fold concentration gradient by illumination. The separation of electrons and holes in the membrane under illumination results in a transmembrane potential which is thought to be the foundation for the pumping phenomenon. When used for harvesting solar energy, a sustained open circuit voltage of 550 mV and a current density of 2.4 muA/cm2 can reliably be generated, which can be further scaled up through series and parallel circuits of multiple membranes. The ion transport based photovoltaic system proposed offers a roadmap for the development of devices by using simple, cheap, and stable polymeric carbon nitride (Xiao et al. 2019).